One subsystem of Ankrah2021 - Genome scale metabolic model of Drosophila gut microbe Acetobacter pomorum (BioModels MODEL2002040003), a genome-scale metabolic model of Acetobacter pomorum: 5 reactions and 6 genes.

reaction | equation | compartment | EC | gene rule | PMID
L-threonine deaminase | L-Threonine -> 2-Oxobutanoate + Ammonium | cytoplasm | 4.3.1.19 | ApDm4_0849 | -
2-aceto-2-hydroxybutanoate synthase | 2-Oxobutanoate + H+ + Pyruvate -> (S)-2-Aceto-2-hydroxybutanoate + CO2 | cytoplasm | 2.2.1.6 | ApDm4_1088 and ApDm4_1089 | -
Ketol-acid reductoisomerase (2-Acetolactate) | (S)-2-Aceto-2-hydroxybutanoate + H+ + NADPH <-> (R)-2,3-Dihydroxy-3-methylpentanoate + NADP+ | cytoplasm | 1.1.1.86 | ApDm4_1090 | -
Dihydroxy-acid dehydratase (2,3-dihydroxy-3-methylpentanoate) | (R)-2,3-Dihydroxy-3-methylpentanoate -> (S)-3-Methyl-2-oxopentanoate + H2O | cytoplasm | 4.2.1.9 | ApDm4_1353 | -
Isoleucine transaminase | (S)-3-Methyl-2-oxopentanoate + L-Glutamate <-> 2-Oxoglutarate + L-Isoleucine | cytoplasm | 2.6.1.42 | ApDm4_2145 | -

Subsystem: Isoleucine biosynthesis